A biochemical reaction

Equation
Glutarate + 2-Oxoglutarate + Oxygen <=> (S)-2-Hydroxyglutarate + Succinate + CO2

Compounds
* Oxygen (C00007, O2)
* CO2 (C00011, CO2)
* 2-Oxoglutarate (C00026, C5H6O5)
* Succinate (C00042, C4H6O4)
* Glutarate (C00489, C5H8O4)
* (S)-2-Hydroxyglutarate (C03196, C5H8O5)

Substrate-product pairs
* Glutarate / (S)-2-Hydroxyglutarate (RC02643)

Pathways
* Lysine degradation (map00310)
* Metabolic pathways (map01100)
* Microbial metabolism in diverse environments (map01120)

Modules
* Lysine degradation, bacteria, L-lysine => succinate (M00956)
* Lysine degradation, bacteria, L-lysine => glutarate => succinate/acetyl-CoA (M00957)
* Lysine degradation, bacteria, L-lysine => D-lysine => succinate (M00960)

The reaction described above: glutarate,2-oxoglutarate:oxygen oxidoreductase ((S)-2-hydroxyglutarate-forming)
KEGG reaction R12216

Enzymes
* glutarate dioxygenase (EC 1.14.11.64)

Orthologs
* glutarate dioxygenase (csiD, K15737): E. coli glaH

Cross-references
* RHEA: 13824
